Metabolic reprogramming strategy for metabolite screening in tigecycline-resistant tet(X3)-positive bacteria and elucidation of their synergistic bactericidal mechanism
Exogenous adenosine counteracts tigecycline resistance in tet(X3)-harboring Escherichia coli. Jing Sun, et al. Microbiol Spectr. 2025 Aug;13(8). PMC12323663, F9

Metabolic reprogramming strategy for metabolite screening in tigecycline-resistant tet(X3)-positive bacteria and elucidation of their synergistic bactericidal mechanism. The process begins with the cultivation of strains, followed by sample preparation for metabolomic analysis. The prepared samples are analyzed using UPLC-QE-Orbitrap-MS to profile metabolites. Visual data comparisons reveal significant metabolic reprogramming in tet(X3)-positive strains, particularly in response to adenosine and tigecycline, suggesting potential antibiotic resistance mechanisms. Pathway mapping indicates alterations in the purine metabolic pathway, illustrating the adaptive responses of these strains under antibiotic stress
